ZBTB7B (zinc finger and BTB domain containing 7B)
Signalling relations curated in SPIKE. Organism: Homo sapiens.

- Interacts with: GRAP2 (IP) [PMID 16189514]